Xrcc6bp1: innate immunity interactions
Curated in InnateDB. Organism: Mus musculus.

Complex of 291 interactors (physical association; G3bp1 rna, Mug1 rna, Sepsecs rna, Kif24 rna, Rtn3 rna, Tmem210 rna, Bpifb5 rna, Bcas1 rna, Mamld1 rna, 4933411K16Rik rna, Mfge8 rna, Tead3 rna, Cope rna, P4htm rna, Dnttip1 rna, Rab11fip2 rna, Dnajc10 rna, Src rna, Fbxo28 rna, Fstl4 rna, Mrpl15 rna, Zc3h10 rna, Mob3b rna, Mt4 rna, Bdkrb1 rna, Hmox1 rna, 6030452D12Rik rna, Ubr3 rna, Ikbke rna, Ctnna1 rna, Dcaf7 rna, Kndc1 rna, Camk1g rna, Dcaf5 rna, Hira rna, Ranbp2 rna, Kpnb1 rna, Mink1 rna, BC025446 rna, 1700019G17Rik rna, Ddx17 rna, Taar9 rna, Pgf rna, Mapk8ip2 rna, Rps2 rna, Slc25a4 rna, Chid1 rna, Slc25a1 rna, Pycrl rna, Tmprss3 rna, Gm6460 rna, Draxin rna, Tnxb rna, Fus rna, Rangap1 rna, Stk17b rna, Gtpbp6 rna, Fgfr4 rna, Miox rna, 2310061C15Rik rna, Tnrc6c rna, Nlrc5 rna, Epn1 rna, Dlst rna, Neu1 rna, Asb13 rna, Rere rna, Luc7l2 rna, Srsf1 rna, Ccnc rna, Ebf4 rna, Chd4 rna, Mknk2 rna, Hadh rna, Scarf2 rna, 2310036O22Rik rna, Acsf2 rna, Cxcr4 rna, Ddi2 rna, Mtch2 rna, Zfp692 rna, Ifngr2 rna, March6 rna, Rundc3a rna, Snhg3 rna, Kpna2 rna, Sox15 rna, BC005537 rna, Hdac10 rna, Pcsk7 rna, Npm3 rna, Pfkl rna, Gabarap rna, Serpina10 rna, Ddx51 rna, Sdk2 rna, Csnk1g2 rna, Pi4ka rna, Rnf115 rna, Sumo3 rna, Gnpat rna, Masp2 rna, Tbrg4 rna, Vamp2 rna, Sdf2l1 rna, Alg9 rna, Cth rna, Parvg rna, Tssk5 rna, Sh3rf1 rna, Zranb2 rna, Sec24c rna, Recql5 rna, Psmd6 rna, Parl rna, Rsl24d1 rna, Rnf5 rna, Mdn1 rna, Rab4b rna, Rexo1 rna, Thumpd3 rna, Atp13a2 rna, Pou2af1 rna, Timm23 rna, Chd3 rna, Tmbim6 rna, Ifrd2 rna, Srsf5 rna, Gnas rna, Smg5 rna, Hnrnpab rna, Mal rna, Pex19 rna, Srpr rna, Rnf4 rna, Olfr1163 rna, Traf2 rna, Bap1 rna, Aspa rna, Shisa5 rna, Acaca rna, Ddx50 rna, Olfr684 rna, Rbx1 rna, Coq6 rna, Dtnb rna, Eif4g1 rna, Morc2a rna, Opn5 rna, Anapc2 rna, Lrrc33 rna, Rabggtb rna, Pdia6 rna, Tcf3 rna, Glt8d1 rna, Wdr61 rna, Inhbb rna, Adnp2 rna, Ilf3 rna, Ubp1 rna, Ranbp3 rna, R3hdm1 rna, Mcm7 rna, Xrn2 rna, Hiat1 rna, Mcm4 rna, Pa2g4 rna, P2rx4 rna, Dand5 rna, Slc29a1 rna, Elovl1 rna, Ccna2 rna, Rbm38 rna, Dtymk rna, Appbp2 rna, ORF61 rna, Mef2d rna, Mkrn1 rna, Tkt rna, Ddx49 rna, Dgkz rna, Amy1 rna, Nat10 rna, Ankzf1 rna, Cabin1 rna, Ptp4a2 rna, Lactb2 rna, Pml rna, Imp3 rna, Polr2d rna, Bst2 rna, Emd rna, 2010204K13Rik rna, D4Wsu53e rna, Lrrc71 rna, Rcl1 rna, Arhgap23 rna, Ahcy rna, Bhlhe40 rna, Cyb5r1 rna, Bag3 rna, Ivns1abp rna, Lphn1 rna, Ak2 rna, Spcs3 rna, Tug1 rna, Nedd8 rna, B4galt1 rna, Pitpnm2 rna, 2410001C21Rik rna, Actc1 rna, Rasal1 rna, Rnf123 rna, TDPOZ1 rna, 1300001I01Rik rna, Xrcc6bp1 rna, Rer1 rna, Cyb5b rna, Pcnp rna, Stmn1 rna, Nup62 rna, Gna11 rna, Ncapd2 rna, Dpp7 rna, Vipas39 rna, Arfgap1 rna, Cd72 rna, Mll2 rna, Klhdc2 rna, Mll3 rna, Rmnd1 rna, 2810008D09Rik rna, Wdr77 rna, Slc35c2 rna, Tlk2 rna, Pdcd6 rna, Irf3 rna, Rgl2 rna, Rrnad1 rna, Clk1 rna, BC005624 rna, Zcchc17 rna, Fermt3 rna, Dync1li1 rna, Ing4 rna, Ace rna, Mettl22 rna, Tef rna, Dnaja3 rna, Pafah1b3 rna, Pdcd11 rna, Atp2a1 rna, Sall1 rna, Ctsa rna, Atg4d rna, Rbm6 rna, Slc25a12 rna, Psmb7 rna, Dctn2 rna, Ino80 rna, Chtop rna, Fbxl3 rna, Bmi1 rna, Csnk1d rna, Arl1 rna, Clcn4-2 rna, Tuba3a rna, Oxct1 rna, Trim25 rna, Tbc1d23 rna, Pnp rna, Mbtd1 rna, Trim11 rna, Akt3 rna, Kif1c rna, Prpsap1 rna, Smap2 rna, Larp1 rna, Olfr456 rna, Supt4h1 rna, Spata2 rna, Uhrf1bp1l rna, Sae1 rna). rna immunoprecipitation, B cell, spleen, PMID 23553835